Pathway figure: Transcriptomic Analyses Reveal 2 and 4 Family Members of Cytochromes P450 (CYP) Involved in LPS Inflammatory Response in Pharynx of Ciona robusta
Paper: Transcriptomic Analyses Reveal 2 and 4 Family Members of Cytochromes P450 (CYP) Involved in LPS Inflammatory Response in Pharynx of Ciona robusta. Aiti Vizzini, et al. Int J Mol Sci. 2021 Oct;22(20):11141. PMC8537429, F8

Caption: Schematic representation of potential transcriptional and post-transcriptional mechanisms that could regulate Cytochrome P450 enzymes in inflammation: conserved and species-specific miRNAs regulate the transcription of different Cytochrome genes, and also the signalling pathway linked to inflammatory-like reactions and cytokines. Moreover, TFs, as ci-Vdr-a can potentially bind Cyp450 response elements, activating Cyp450 transcription.
